Organisms with evidence: Arabidopsis thaliana, Arabidopsis thaliana
Source: PlantCyc 17.0

Reaction steps:
1. pyruvate + L-glutamate <=> L-alanine + 2-oxoglutarate (EC 2.6.1.2)
   enzyme: alanine:2-oxoglutarate aminotransferase [Arabidopsis thaliana], encoded by AOAT1 (AT1G23310); located in peroxisome; evidence: PMID 12631323, 12529529. Note: AOAT1 (GGAT1) is peroxisomal located. Knock-out plants have reduced activity of AOAT, GPAT (glutamate:pyruvate aminotransferase), AGAT (alanine:glyoxylate aminotransferase) and GGAT (glutamate:glyoxylate aminotransferase). The GGAT and AGAT activities were reduced most drastically. These indicate AOAT1 is primarily involved in photorespiration. Similary, AOAT2 (GGAT2), which is predicted to be located in the peroxisome, is likely involved in photorespiration. In vitro assay of the recombinant proteins indicated that GGAT1 and GGAT2 have four aminotransferase activities, namely GGAT, AGAT, GPAT and AOAT. The two recombinant proteins exhibited very similar Km values towards amino acid substrates glutamate and alanine, as well as the oxoacid substrates glyoxylate, pyruvate and 2-oxoglutarate.
   enzyme: alanine transaminase [Arabidopsis thaliana], encoded by AOAT1 (AT1G23310); located in peroxisome; evidence: PMID 12631323, 12529529. Note: AOAT1 (GGAT1) is peroxisomal located. Knock-out plants have reduced activity of AOAT, GPAT (glutamate:pyruvate aminotransferase), AGAT (alanine:glyoxylate aminotransferase) and GGAT (glutamate:glyoxylate aminotransferase). The GGAT and AGAT activities were reduced most drastically. These indicate AOAT1 is primarily involved in photorespiration. Similary, AOAT2 (GGAT2), which is predicted to be located in the peroxisome, is likely involved in photorespiration. In vitro assay of the recombinant proteins indicated that GGAT1 and GGAT2 have four aminotransferase activities, namely GGAT, AGAT, GPAT and AOAT. The two recombinant proteins exhibited very similar Km values towards amino acid substrates glutamate and alanine, as well as the oxoacid substrates glyoxylate, pyruvate and 2-oxoglutarate.
   enzyme: L-alanine:2-oxoglutarate aminotransferase [Arabidopsis thaliana], encoded by TAA1 (AT1G70560); evidence: PMID 18394996, 18394997. Note: The TAA1 protein is involved in the formation of indole-3-pyruvate, a precursor to indole-3-acetate (IAA), a biologically important auxin that acts as a phytohormone in many plant species [PMID 18394996, 18394997, 15749753]. In vitro assays reveal that this pyridoxal 5'-phosphate (PLP)-dependent aminotransferase can act on a number of different L-amino acids, including L-phenylalaine, L-tyrosine, L-leucine, L-alanine, L-methionine, and L-glutamine using either pyruvate or 2-oxoglutarate as a cosubstrate. However, enzymatic assays, in silico docking experiments, and mutant phenotypic analyses all suggest that L-tryptophan is the in vivo substrate for this enzyme [PMID 18394996, 18394997]. TAA1 has a Km of 0.29 mM and a Vmax of 12.9 μM/min when tested with L-tryptophan and pyruvate. It is unclear whether pyruvate or 2-oxoglutarate is the more biologically relevant cosubstrate for this enzyme. The gene encoding this protein was identified in screens for shade avoidance mutants and mutants with a weak ethylene insensitivity suggesting that the auxin synthesized through a TAA1-mediated pathway is particularly important for the responses to specific environmental and hormonal stimuli. In addition, normal developmental processes, such as embryogenesis, that require proper auxin levels, are disrupted when TAA1 and one or more of its closely related family members (i.e. TAR1 and TAR2) are knocked-out in Arabidopsis plants. This enzyme activity appears to be widely distributed in the plant kingdom, based on the ability of enzymatic extracts from 30 different species distributed among 16 families, to catalyze the formation of IPA in a transaminase reaction. Three species of algae also have this activity.
   enzyme: alanine transaminase [Megathyrsus maximus], gene not recorded. Note: Alanine aminotransferase activity, along with other C4 enzymes, was detected in leaf extracts of Panicum maximum. No further information is available about this enzyme's properties.
   enzyme: alanine transaminase [Arabidopsis thaliana], encoded by AOAT4 (AT1G17290); located in cytosol; evidence: PMID 17319845. Note: Expression of AlaAT1 and AlaAT2 (AOAT4 and AOAT3, respectively) are induced under hypoxic conditions, oxygen stress. Comparison of the AlaAT1 knock-out mutants with wild type plants for alanine concentration changes over hypoxic stress and the subsequent recovery indicated that AlaAT1 is primarily involved in alanine breakdown during recovery from low oxygen stress. Alanine biosynthesis under hypoxia does not require AlaAT1 activity.
   enzyme: alanine transaminase [Panicum miliaceum], encoded by AlaAT-2; evidence: PMID 1450385. Note: A cDNA of putative alanine aminotransferase was cloned from the NAD-ME type C4 plant Panicum miliaceum. It was found to express in both mesophyll and bundle sheath cells, and the gene expression was light-inducible. The mRNA accumulation increased dramatically during greening in both cell types which is in agreement with its predicted role in C4 photosynthesis. No experimental information regarding enzyme property or activity of alanine transaminase from Panicum miliaceum or any other NAD-ME type C4 plant could be found in the literature.
   enzyme: Alanine aminotransferase 2, mitochondrial, encoded by AT1G72330
   enzyme: alanine transaminase [Zea mays], encoded by alt7, alt8 (Zm00001d007937)
   enzyme: alanine:2-oxoglutarate aminotransferase [Arabidopsis thaliana], encoded by AOAT2 (AT1G70580); located in peroxisome; evidence: PMID 12529529. Note: In vitro assay of the recombinant proteins indicated that GGAT1 and GGAT2 have four aminotransferase activities, namely GGAT, AGAT, GPAT and AOAT. The two recombinant proteins exhibited very similar Km values towards amino acid substrates glutamate and alanine, as well as the oxoacid substrates glyoxylate, pyruvate and 2-oxoglutarate. AOAT2 (GGAT2), which is predicted to be located in the peroxisome, is likely involved in photorespiration.
   enzyme: alanine transaminase [Arabidopsis thaliana], encoded by AOAT2 (AT1G70580); located in peroxisome; evidence: PMID 12529529. Note: In vitro assay of the recombinant proteins indicated that GGAT1 and GGAT2 have four aminotransferase activities, namely GGAT, AGAT, GPAT and AOAT. The two recombinant proteins exhibited very similar Km values towards amino acid substrates glutamate and alanine, as well as the oxoacid substrates glyoxylate, pyruvate and 2-oxoglutarate. AOAT2 (GGAT2), which is predicted to be located in the peroxisome, is likely involved in photorespiration.

Genes (8): AOAT1, TAA1, AOAT4, AlaAT-2, AT1G72330, alt7, AOAT2, alt8

This is the pathway L-alanine biosynthesis II

Identifier: ALANINE-SYN2-PWY
Pathway class: L-alanine Biosynthesis
Expected taxonomic range: Eukaryota; Bacteria
References: PMID 12529529, 12631323, 17319845, 20414691

Summary:
Not much was known about alanine metabolism in plants until fairly recently. It has been shown that alanine is produced in large amounts and becomes one of the most abundant amino acids in plant roots under hypoxic conditions, and that alanine concentration decreases after the plants were returned to normal oxygen conditions. It is hypothesized that during hypoxia, alanine production maybe an effective mechanism used by plants to conserve nitrogen and carbon atoms that otherwise would be lost by anaerobic fermentation. Upon return to normal oxygen conditions, alanine degradation releases the stored nitrogen and carbon pools. alanine:oxoglutarate aminotransferase (AOAT) catalyzes a reversible reaction that is involved in both biosynthesis and degradation of alanine. The Arabidopsis genome has a gene family of four AOAT genes. Two of them, AOAT1 and AOAT2 (GGAT1 and GGAT2, respectively) were shown, by in vitro assay using recombinant proteins, have four aminotransferase activities, namely glutamate:glyoxylate aminotransferase, alanine:glyoxylate aminotransferase, glutamate:pyruvate aminotransferase and AOAT. The two recombinant proteins exhibited very similar Km values towards amino acid substrates glutamate and alanine, as well as the oxoacid substrates glyoxylate, pyruvate and 2-oxoglutarate. Among the four enzyme activities, glutamate:glyoxylate aminotransferase and alanine:glyoxylate aminotransferase activities were most drastically reduced in the AOAT1 knock-out plants indicating AOAT1 is primarily involved in photorespiration. In agreement with this, the enzyme is located in peroxisomes. AOAT3 (AlaAT2) is predicted located in the mitochondrion. AOAT4 (AlaAT1) is located in the cytosol. Expression of these genes is induced under hypoxic conditions. Comparison of the AOAT4 knock-out mutants with wild type plants for alanine concentration changes over hypoxic stress and the subsequent recovery indicated that AOAT4 is primarily involved in alanine breakdown during recovery from low oxygen stress. Alanine biosynthesis under hypoxia does not require AOAT4 activity. The in vivo role of AOAT2 and AOAT3 is not clear. And it is not clear which AOAT contributes to alanine biosynthesis.
